DNA ligase IV-XRCC4 complex (LX complex)

Organism: Homo sapiens

Subunits
DNA ligase 4 (LIG4, UniProt P49917), EC 6.5.1.1. Efficiently joins single-strand breaks in a double-stranded polydeoxynucleotide in an ATP-dependent reaction. Involved in DNA non-homologous end joining (NHEJ) required for double-strand break repair and V(D)J recombination. The LIG4-XRCC4 complex is responsible for the NHEJ ligation step, and XRCC4 enhances the joining activity of LIG4. Binding of the LIG4-XRCC4 complex to DNA ends is dependent on the assembly of the DNA-dependent protein kinase complex DNA-PK to these DNA ends.
DNA repair protein XRCC4 (XRCC4, UniProt Q13426). Involved in DNA non-homologous end joining (NHEJ) required for double-strand break repair and V(D)J recombination. Binds to DNA and to DNA ligase IV (LIG4). The LIG4-XRCC4 complex is responsible for the NHEJ ligation step, and XRCC4 enhances the joining activity of LIG4. Binding of the LIG4-XRCC4 complex to DNA ends is dependent on the assembly of the DNA-dependent protein kinase complex DNA-PK to these DNA ends.